Candidate Homo sapiens genes, from OCR of the figure and alias matching: TGFB1, TGFB2, TGFB3, TNF, SMAD2, SMAD1, SMAD5, SMAD6, SMAD9, SMAD3, SMAD4, SMAD7, NFKB1, NFKB2, REL, RELA, RELB

Caption: Proposed signaling pathway involved in AA-induced inflammatory responses and fibrosis in an animal model. ↑: increase of activation (of receptors); ┬ = inhibition; NF-κB: nuclear factor kappa-light-chain-enhancer of activated B cells; ECM: extracellular matrix; Smad: mothers against decapentaplegic homolog. Exposure to AA activates tumor necrosis factor (TNF) and transforming growth factor beta (TGF-β) which trigger a cascade of reactions leading to activation of proinflammatory and profibrotic genes, then to inflammation and fibrosis, respectively.
Paper: Aristolochic Acid-Induced Nephrotoxicity: Molecular Mechanisms and Potential Protective Approaches. Etienne Empweb Anger, et al. Int J Mol Sci. 2020 Feb;21(3):1157. PMC7043226, Figure 4
Pathway figure: Proposed signaling pathway involved in AA-induced inflammatory responses and fibrosis in an animal model
